Protoheme biosynthesis in Pan troglodytes (Chimpanzee)

Class: Porphyrin-containing compound metabolism

Sub-pathway: protoheme from protoporphyrin-IX
Step 1 of 1: Ferrochelatase, mitochondrial, gene FECH, UniProt Q3YA36, EC 4.98.1.1
  protoporphyrin IX + Fe(2+) => heme b + 2 H(+) [RHEA:22584]
  Cofactors: [2Fe-2S] cluster
  Location: Mitochondrion inner membrane; Peripheral membrane protein; Matrix side
  Function: Catalyzes the ferrous insertion into protoporphyrin IX and participates in the terminal step in the heme biosynthetic pathway.
  Evidence for the pathway: by similarity
